# carbamoyl-phosphate:N2-succinyl-L-ornithine carbamoyltransferase
KEGG reaction R08937

Equation:
Carbamoyl phosphate + N2-Succinyl-L-ornithine <=> Orthophosphate + N-Succinyl-L-citrulline

Compounds:
- Orthophosphate (C00009, H3PO4)
- Carbamoyl phosphate (C00169, CH4NO5P)
- N2-Succinyl-L-ornithine (C03415, C9H16N2O5)
- N-Succinyl-L-citrulline (C18048, C10H17N3O6)

Substrate-product pairs:
- N2-Succinyl-L-ornithine / N-Succinyl-L-citrulline (RC00096)

Enzymes:
- N-succinylornithine carbamoyltransferase (EC 2.1.3.11)

Orthologs:
- N-succinyl-L-ornithine transcarbamylase (argF, K13043)
